Hydrogen oxide (cpd17154) in ModelSEED biochemistry

formula HO, charge 0; SMILES [OH]; InChIKey TUJKJAMUKRIRHC-UHFFFAOYSA-N

Synonyms: Hydroxyl radical; Hydroxyl_radical; hydroxyl radical

KEGG C16844; MetaCyc CPD-12377

Formed in:
- H2O2 + H+ + Fe+2 <=> H2O + Fe+3 + Hydrogen oxide (rxn22983)
- H2O => CTP + 2 Hydrogen oxide (rxn43986)
Consumed in:
- GTP + Hydrogen oxide <=> 2 H+ + 8-oxo-GTP (rxn21790)
- dGTP + Hydrogen oxide <=> 2 H+ + 8-oxo-7,8-dihydro-2'-dGTP (rxn21791)
- 4-methylthio 2-oxobutyrate + Hydrogen oxide => 2 CO2 + MTTL + Ethylene (rxn22982)
- dGTP + 2 Hydrogen oxide => H2O + H+ + 8-oxo-7,8-dihydro-2'-dGTP (rxn40973)
- GTP + 2 Hydrogen oxide => H2O + H+ + 8-oxo-GTP (rxn45387)
- Deoxyadenosine + 2 Hydrogen oxide => H2O + 2'-deoxyisoguanosine (rxn45978)
- dATP + 2 Hydrogen oxide => H2O + 2-hydroxy-dATP (rxn47711)
- Adenine + 2 Hydrogen oxide => H2O + H+ + 2-oxoadenine (rxn47724)
- Hydrogen oxide + indole-3-propionate => H2O + 3-(1H-indol-3-yl)propanoate cation radical (rxn47907)
- dGTP + 2 Hydrogen oxide => H2O + H+ + 8-Oxo-dGTP (rxn57214)